Pathway figure: Ca2+-CaM Signaling Pathway Mediates Potassium Uptake by Regulating Reactive Oxygen Species Homeostasis in Tobacco Roots Under Low-K+ Stress
Paper: The Ca2+-CaM Signaling Pathway Mediates Potassium Uptake by Regulating Reactive Oxygen Species Homeostasis in Tobacco Roots Under Low-K+ Stress. Yingfeng Wang, et al. Front Plant Sci. 2021;12:658609. PMC8216240, F15

Caption: A model for the role of the Ca2+-CaM signaling pathway in regulating potassium uptake in plant roots under low-K+ stress. Ca2+-CaM signaling pathway upregulates expression of several K+ channel genes and K+ transporter genes (NKT2, NtKC1, NtHAK1, and NtHAK5), NtCNGC3, and NtCNGC10. It also mediates reactive oxygen species (ROS) homeostasis by increasing the activity of CAT, SOD, POD, NADK, and NADPase.
